Target: SLX4
Organism: Homo sapiens
Identifier: Q8IY92
Protein name: Structure-specific endonuclease subunit SLX4

Regulation collected from pathway and interaction resources:
1. ATM (Serine-protein kinase ATM) activates SLX4 [PhosphoSite, SPIKE, iPTMnet; PMID 17525332, 21655083]
2. FANCD2 (Fanconi anemia group D2 protein) activates SLX4 [SPIKE; PMID 21464321]
3. Signalling regulators without a cited paper, each activates SLX4: AKT1 [Wang]
4. STAT6 (Signal transducer and activator of transcription 6) regulates transcription of SLX4 [PAZAR; PMID 21828071]
5. Transcription factors without a cited paper, each regulates transcription of SLX4: E2F1 [PAZAR, RegNetwork, TRED, DoRothEA confidence A]
6. Phosphorylation at Ser1138 by ATM [PhosphoSite]
7. Phosphorylation at Ser1271 by ATM [PhosphoSite]
8. Phosphorylation at Ser1631 by ATM [PhosphoSite]
9. Phosphorylation at Ser1716 by ATM [PhosphoSite]
10. Binding partners, no direction known: EME1 [HINT, IntAct; PMID 19595721, 19596235, 19596236, 37059091]; EME1+MUS81 [SPIKE; PMID 19596235, 20658648]; ERCC1 [HINT, IntAct, Lit-BM-17, SPIKE; PMID 19595721, 19596235, 19596236, 21240275, 22902628, 23093618, 25538220, 26186194]; MUS81 [BioGRID, HINT, HPRD, HuRI, IntAct, Lit-BM-17; PMID 29850896, 19595721, 19596235, 19596236, 24012755, 25224045, 29892012, 32296183, 21240275, 22902628, 23093618, 23994477, 25533185]; PLK1 [HINT, IntAct, Lit-BM-17, SPIKE; PMID 19596235, 25852190, 32707033, 22902628]; SLX1A [HINT, HPRD, IntAct, Lit-BM-17, SPIKE; PMID 19595721, 19596235, 19596236, 24012755, 23093618]; TERF2 [HINT, IntAct, Lit-BM-17; PMID 19596235, 19596236, 23994477, 24012755, 25533185]

Intercellular roles and location: intracellular